Automatic matches of the figure's words to Drosophila melanogaster gene names (unchecked): tor, mTor, pe, eas, Fas1, bmm, ACC, foxo

Caption: Impaired lipid metabolism induced by HFD or genetic manipulation induces heart dysfunction. Different mechanisms that initiate fat accumulation also lead to heart dysfunction in Drosophila. In 1 (centre), a HFD regime activates the TOR pathway, lowers ATGL/Bmm lipase and increases FAS levels. This leads to fat accumulation and heart dysfunction []. In 2 (right), dysregulation of phospholipid synthesis in easily shocked (eas) mutant flies (decreased production of phosphatidylethanolamine, PE) augments SREBP processing, which leads to accumulation of active (nuclear) SREBP (m-SREBP) and increased expression of lipogenic genes (e.g. FAS, ACC). This process also results in fat accumulation and heart dysfunction []. Both direct and indirect genetic mechanisms are implicated in fat accumulation and heart dysfunction, demonstrating the need to identify new factors (?) that might reveal how fat accumulation causes heart dysfunction. In 3 (left), a new feedback inhibitory loop involving Sestrin (dSesn in flies) is involved in modulating TOR activity. Increased TOR signaling augments ROS production, which activates the transcription factor FoxO via Jun-N-terminal kinase. In turn, FoxO activates dSesn, which inhibits TOR activity by activating the AMPK/TSC axis. In dSesn mutant flies, this negative feedback loop is diminished, leading to hyperactivation of the TOR pathway and consequently to fat accumulation and heart dysfunction [].
Paper: Drosophila as a model to study the genetic mechanisms of obesity-associated heart dysfunction. Soda Balla Diop, et al. J Cell Mol Med. 2012 May;16(5):966-971. PMC3454526, Fig 1
Pathway figure: Impaired lipid metabolism induced by HFD or genetic manipulation induces heart dysfunction
